JAG1 (jagged 1)
Signalling relations curated in SPIKE. Organism: Homo sapiens.

Member of: Notch Ligands (family)
Upstream: WNT1 activates (+) JAG1 [Jayasena 2008, PMID 18495817]
Upstream: NOTCH1 activates (+) JAG1 by transcription regulation [Jayasena 2008, PMID 18495817]
Upstream: MIR21 inhibits (-) JAG1. Luciferase activity assay [Hashimi 2009, PMID 19398721]
Upstream: MIR34A inhibits (-) JAG1. Luciferase activity assay [Pang 2010, PMID 20351093]
Upstream: MFNG regulates (effect not stated) JAG1 by glycosylation [Panin 2002, PMID 12036964]
Downstream: JAG1 activates (+) CDKN1B [Brooker 2006, PMID 16495313]
Downstream: JAG1 activates (+) NOTCH1 by transcription regulation [Jayasena 2008, PMID 18495817]
Interacts with: NOTCH2 [PMID 10958687]; NOTCH3 [PMID 11006133]; NOTCH1 [PMID 11006133, 16713569, 17537801]